Pathway: polypeptide chain elongation
Organism: Mycoplasmopsis synoviae (strain 53) (Mycoplasma synoviae)

Class: Protein biosynthesis

Member: Elongation factor P, gene efp (MS53_0431), UniProt Q4A5X8
  Location: Cytoplasm
  Function: Involved in peptide bond synthesis. Stimulates efficient translation and peptide-bond synthesis on native or reconstituted 70S ribosomes in vitro. Probably functions indirectly by altering the affinity of the ribosome for aminoacyl-tRNA, thus increasing their reactivity as acceptors for peptidyl transferase.
  Evidence for the pathway: by sequence model
